acetylspermidine deacetylase
Rhea reaction RHEA:23928

Enzyme classification: EC 3.5.1.48, acetylspermidine deacetylase
Equation: N(8)-acetylspermidine + H2O = spermidine + acetate
Left side:
- N(8)-acetylspermidine [N8-acetylspermidinium(2+)]: CHEBI:58535; formula C9H23N3O, charge 2; SMILES CC(=O)NCCCC[NH2+]CCC[NH3+]
- H2O [water]: CHEBI:15377; formula H2O, charge 0; SMILES O
Right side:
- spermidine [spermidine(3+)]: CHEBI:57834; formula C7H22N3, charge 3; SMILES [NH3+]CCCC[NH2+]CCC[NH3+]
- acetate: CHEBI:30089; formula C2H3O2, charge -1; SMILES CC(=O)[O-]
Reaction SMILES (left to right): CC(=O)NCCCC[NH2+]CCC[NH3+].[H]O[H]>>[NH3+]CCCC[NH2+]CCC[NH3+].CC(=O)[O-]
Status: approved, chemically balanced.
Gene Ontology function: GO:0047611 acetylspermidine deacetylase activity
Cross-references: MetaCyc ACETYLSPERMIDINE-DEACETYLASE-RXN; KEGG R07300
Comment: It was initially thought that N(1)-acetylspermidine was the substrate for this deacetylase reaction but this has since been disproved [PMID:3955076].

Enzymes curated in Swiss-Prot (5 proteins, 5 organisms):
- Danio rerio (Zebrafish) (Brachydanio rerio): hdac10, Polyamine deacetylase HDAC10 (F1QCV2; experimental; PMID:28516954)
- Homo sapiens (Human): HDAC10, Polyamine deacetylase HDAC10 (Q969S8; experimental; PMID:28516954)
- Mycoplana ramosa (Mycoplana bullata): aphA, Acetylpolyamine amidohydrolase (Q48935; experimental; PMID:3207420, PMID:8824626)
- Mus musculus (Mouse): Hdac10, Polyamine deacetylase HDAC10 (Q6P3E7; by similarity)
- Rattus norvegicus (Rat): Hdac10, Polyamine deacetylase HDAC10 (Q569C4; by similarity)

Literature: PMID:28516954, PMID:3207420, PMID:8824626, PMID:29533602
